Metabolic prediction for the community of MAGs from TVG metagenomes
Genome- and Community-Level Interaction Insights into Carbon Utilization and Element Cycling Functions of Hydrothermarchaeota in Hydrothermal Sediment. Zhichao Zhou, et al. mSystems. 2020 Jan-Feb;5(1):e00795-19. PMC6946796, FIG 3

Metabolic prediction for the community of MAGs from TVG metagenomes. The abundance of peptidases and carbohydrate-degrading enzymes was calculated by considering the MAG completeness and taking the average for all MAGs within an individual microbial group (0 digits were used after the decimal point). The presence of a specific pathway/function within each microbial group was assigned when the pathway/function was present in any MAG within this microbial group. The Fe uptake pathway was predicted by use of the previously established database. For the metabolic prediction of N and S cycling, C1 oxidation, and C fixation, only the major microbial groups (with at least one MAG from the group having over 15× genome coverage) are represented.
